Automatic matches of the figure's words to Homo sapiens gene names (unchecked): HMGB1, C2, DIAPH1, TIRAP, DOCK7, MYD88, IRAK1, RHO, CDC42, RAC1

Caption: Schematic illustrating the suppressive effect of 6M3HSC (compound 3) against the RAGE-RAGE ligand signaling pathway. A potential mechanism of the suppressive effect of this compound 3 on HMGB1-RAGE-ERK 1/2 signaling pathway is shown. The interactions of multi-ligands with RAGE up-regulate the RAGE downstream signaling pathway. Consequently, RAGE-regulated genetic programs of pro-inflammation and carcinogenesis (TEM and oncogenesis) or cell repair and tissue regeneration (homeostasis and ontogenesis) start driving by the action of transcription factors, such as NF-κB and AP-1. RAGE structure includes the variable (V), constant (C1 and C2) domains, the transmembrane region (TM), and the cytoplasmic tail (CT).
Paper: A Unique Anti-Cancer 3-Styrylchromone Suppresses Inflammatory Response via HMGB1-RAGE Signaling. Hideaki Abe, et al. Medicines (Basel). 2021 Apr;8(4):17. PMC8064355, F7
Pathway figure: Schematic illustrating the suppressive effect of 6M3HSC (compound 3) against the RAGE-RAGE ligand signaling pathway
